# (Gal)1 (GalNAc)1 (Glc)1 (GlcNAc)1 (LFuc)1 (Man)2 (Neu5Ac)1
KEGG glycan G05941

Properties:
Mass: 1510.4
Composition: (Gal)1 (GalNAc)1 (Glc)1 (GlcNAc)1 (LFuc)1 (Man)2 (Neu5Ac)1

Cross-references:
CCSD
GlyTouCan: G62443PY
JCGGDB: JCGG-STR012043
